Pathway figure: Oncogene-directed small molecule inhibitors for the treatment of cutaneous melanoma
Paper: Oncogene-directed small molecule inhibitors for the treatment of cutaneous melanoma. Philip Eliades, et al. Melanoma Manag. 2015 May;2(2):133-147. PMC6094676, Figure 1.
Possible Homo sapiens genes, matched automatically to the figure's text: MTOR, NF1, MAP2K2, MAPK3, BRAF, MDM2, MDM4, MAP2K1, PIK3R3, NRAS, CDKN2A, BCL2, CDK4, MAPK1, PIK3R6, GSK3B, KIT, PIK3CB, PIK3CD, PIK3CG, BCL2L11, BAD, PTEN, RPS6KA1, PIK3R5, PIK3R4, TP53, AKT3, AKT1, PIK3CA, AKT2

Caption: Activation of KIT, a receptor tyrosine kinase, leads to dual activation of the MAPK (NRAS, BRAF, MEK, ERK) and PI3K signaling pathways. The MAPK signaling pathway results in cell proliferation by activating cyclin-CDK complexes that promote cell cycle progression and gene transcription, as well as by influencing other transcriptional regulators. Signal output through the PI3K pathway leads to antagonism of apoptosis and increased cell growth and proliferation. The varying sizes of each protein in this figure are relative to the percentage of 262 cutaneous melanomas (the latest from The Cancer Genome Atlas dataset) that harbor alterations (mutations, amplifications, homozygous deletions and mRNA up/downregulation) in each protein's respective encoding gene. For example, BRAF is the largest because the BRAF gene has the highest burden of alterations among the 262 melanoma samples. Small-molecule, targeted therapies are listed next to target proteins. The following protein–gene associations were used when extracting data from the cancer genome atlas (those not listed share the same name): MEK–MAP2K1/2, ERK–MAPK3/1, Cyclin D1–CCND1, PI3K–PI3KCA, AKT–AKT3, p53–TP53, BIM–BCL2L11. Additionally, p14ARF and p16INK4A are alternative splice products of the same gene, CDKN2A.†Drugs approved by the US FDA for treatment of advanced melanoma.
